MNXR153560: Ferrichrome reductase

Reaction: FADH2 + 6 H(+) + 2 Ferrichrome = 2 deferrichrome + FAD + 2 Fe(2+)
Mass and charge balanced.
Compounds:
- FADH2 (MNXM1105762; chebi:58307), C27H33N9O15P2, charge -2, SMILES CC1=CC2=C(C=C1C)N(C[C@H](O)[C@H](O)[C@H](O)COP(=O)([O-])OP(=O)([O-])OC[C@H]1O[C@@H](N3C=NC4=C3N=CN=C4N)[C@H](O)[C@@H]1O)C1=C(N2)C(=O)NC(=O)N1
- H(+) (MNXM1; mnx:PROTON), H, charge 1, SMILES [H+]
- Ferrichrome (MNXM733434; biggM:fecrm), C27H42FeN9O12, charge 0, SMILES CC1=[O+][Fe-3]2345ON1CCC[C@@H]1NC(=O)CNC(=O)CNC(=O)CNC(=O)[C@H](CCCN(O2)C(C)=[O+]3)NC(=O)[C@H](CCCN(O4)C(C)=[O+]5)NC1=O
- deferrichrome (MNXM1107427; chebi:90132), C27H45N9O12, charge 0, SMILES CC(=O)N(O)CCC[C@@H]1NC(=O)CNC(=O)CNC(=O)CNC(=O)[C@H](CCCN(O)C(C)=O)NC(=O)[C@H](CCCN(O)C(C)=O)NC1=O
- FAD (MNXM1364149; chebi:57692), C27H33N9O15P2, charge 0, SMILES CC1=CC2=C(C=C1C)N(C[C@H](O)[C@H](O)[C@H](O)COP(=O)(O)OP(=O)(O)OC[C@H]1O[C@@H](N3C=NC4=C3N=CN=C4N)[C@H](O)[C@@H]1O)C1=NC(=O)NC(=O)C1=N2
- Fe(2+) (MNXM1370983; chebi:29033), Fe, charge 2, SMILES [Fe+2]

The same reaction in each source database:
- BiGG FECRMR1 (Ferrichrome reductase): Flavin adenine dinucleotide oxidized + 2 Fe2+ mitochondria + 2 Ferrichrome minus Fe(III) + 2 H+ = Flavin adenine dinucleotide reduced + 2 Ferrichrome
